rpl36a (ZFIN:ZDB-GENE-020423-1)
Organism: Danio rerio
Type: Gene Ontology causal activity model

Annotated activities:
- rpl36a acts causally upstream of or within regulation of cell cycle [mutant phenotype: PMID 15138505]
- rpl36a acts causally upstream of or within chordate embryonic development [mutant phenotype: PMID 17183665]